Automatic matches of the figure's words to Homo sapiens gene names (unchecked): CP, COX6B1, EEF1A2, BAK1, YBX1, VDAC1, TP53, HOTAIR, NFKBIA, SNRPE, RRM2

Caption: IPA Disease and Functions analysis of the RNA sequencing data for genes associated with apoptosis of lung cancer cell lines. This pathway is overlayed with IL-13, UVB-Induced MAPK, HOTAIR Regulatory pathway, and VEGF signaling canonical pathways. EIF2 signaling pathway did not have any associated genes. Each of these genes are known to be involved in the apoptosis of lung cancer cell lines. The expression data of each gene determines versus its known function determines whether it increases or decreases cell proliferation (Table 8 and Table 9). This pathway has an activation z-score of 0.862
Paper: Differential Molecular Transcriptomics and Underlying Biological Pathways between Smokers Lung Cancer (Small Cell Lung Carcinoma) in Comparison to Healthy Human Lung Cells. Brent Lake, et al. Comput Mol Biosci. 2025 Jun;15(2). PMC12674675, F4
Pathway figure: IPA Disease and Functions analysis of the RNA sequencing data for genes associated with apoptosis of lung cancer cell lines
